Organism: Clostridiaceae
Source: RegPrecise 3
Regulator type: RNA regulatory element
Genomes: Clostridium beijerincki NCIMB 8052 (1 genes); Clostridium acetobutylicum ATCC 824 (1 genes); Clostridium difficile 630 (1 genes); Clostridium sp. OhILAs (1 genes); Clostridium phytofermentans ISDg (1 genes); Clostridium novyi NT (1 genes); Clostridium cellulolyticum H10 (2 genes); Clostridium scindens ATCC 35704 (1 genes); Clostridium bolteae ATCC BAA-613 (2 genes); Clostridium leptum DSM 753 (1 genes); Clostridium bartlettii DSM 16795 (2 genes); Clostridium nexile DSM 1787 (1 genes); Clostridium hiranonis DSM 13275 (1 genes)

Regulated gene orthologs, most conserved first:
- tyrS (Tyrosyl-tRNA synthetase (EC 6.1.1.1) ## cluster 1): 8 of 13 genomes (Clos_0921, NT01CX_1364, Ccel_2081, CLOSCI_01439, CLOBOL_06297, CLOLEP_03157, CLOBAR_01791, CLONEX_01102)
- tyrZ (Tyrosyl-tRNA synthetase (EC 6.1.1.1) ## cluster 2): 6 of 13 genomes (Cbei_2416, CAC0780, CD1521, null, CLOBAR_01591, CLOHIR_01268)
- aroA (2-keto-3-deoxy-D-arabino-heptulosonate-7-phosphate synthase I beta (EC 2.5.1.54) # AroAI beta): 1 of 13 genomes (Ccel_2071)

Regulog: T-box(Tyr) - Clostridiaceae
Biological process: Amino acid metabolism
Effector: Tyr-tRNA
Regulator family: RF00230
